EC 1.8.1.10: CoA-glutathione reductase (BRENDA)
Synonyms: CoA disulfide reductase, CoADR, CoASSG reductase, coenzyme A disulfide-glutathione reductase, coenzyme A glutathione disulfide reductase, EC 1.6.4.6, More, NADPH-dependent coenzyme A-SS-glutathione reductase, NADPH2:CoA-glutathione oxidoreductase, reductase, coenzyme A-glutathione disulfide
BRENDA pathways: non-pathway related
KEGG pathways: Cysteine and methionine metabolism

Dyar, R.E.; Wilken, D.R. Rat liver levels of coenzyme A-glutathione and of enzymes in its metabolism (1972), Arch. Biochem. Biophys., 153, 619-626.
Organisms: Rattus norvegicus
Protein: male albino, normal and alloxan diabetic rats, no change of enzyme activity and CoASSG content in diabetic rats
Natural substrates and products: CoA-glutathione + NADPH -> glutathione + CoA + NADP+ (may be important in metabolism of CoASSG)
Substrates and products: CoA-glutathione + NADPH -> glutathione + CoA + NADP+
Cofactors: NADPH (NADPH-dependent)
Specific activity: 0.0007 µmol/min/mg (alloxan diabetic rats, liver extract); 0.00085 µmol/min/mg (normal rats, liver extract)
Source tissue: liver
Temperature optimum: 25 °C (assay at)
Storage: 4°C, dialyzed extract, 16 hours, stable

Acuna, R.; Vargas, E.; Ondarza, R.N. Distribution of GSSG- and CoASSG-reductase in rat tissues (1978), Temas Bioquim. Actual. (Pina, E. , Pena, A. , Chagoya de Sanchez, V. , eds. ), 93, 355-359.
Organisms: Rattus norvegicus
Substrates and products: CoA-glutathione + NADPH -> glutathione + CoA + NADP+
Cofactors: NADPH
Source tissue: adipose tissue; brain; heart; intestine; kidney; liver; lung; muscle; spleen; testis

Loewen, P.C. Identification of a coenzyme A--glutathione disulfide (DSI), a modified coenzyme A disulfide (DSII), and a NADPH-dependent coenzyme A--glutathione disulfide reductase in E. coli (1977), Can. J. Biochem., 55, 1019-1027.
Organisms: Escherichia coli
Natural substrates and products: CoA-glutathione + NADPH -> glutathione + CoA + NADP+ (metabolism of CoA-glutathione disulfide, role may be to replenish the CoA pool from CoAS-SG formed either chemically or enzymatically during cell growth, accumulation of CoAS-SG in vivo in spite of high enzyme levels indicates involvement of a control mechanism)
Substrates and products: CoA-glutathione + NADPH => glutathione + CoA + NADP+ (substrate coenzyme A-glutathione mixed disulfide, CoAS-SG, is capable of binding one molecule of Fe3+)
Cofactors: NADPH (NADPH-dependent)
Specific activity: specific activity of enzyme in crude extract increases during growth from early log phase into stationary phase and during a shift from aerobic to anaerobic growth

Eriksson, S.; Guthenberg, C.; Mannervik, B. The nature of the enzymatic reduction of the mixed disulfide of coenzyme A and glutathione (1974), FEBS Lett., 39, 296-300.
Organisms: Rattus norvegicus
Protein: male sprague-dawley rats
Natural substrates and products: CoA-glutathione + NADPH -> glutathione + CoA + NADP+
Substrates and products: CoA-glutathione + NADPH => glutathione + CoA + NADP+
Cofactors: NADPH (NADPH-dependent)
Localisation: cytosol
Source tissue: liver
Purification: not separated from GSSG reductase activity, EC 1.6.4.2

Ondarza, R.N.; Escamilla, E.; Gutierrez, J.; de la Chica, G. CoAS-Sglutathione and GSSG reductases from rat liver. Two disulfide oxidoreductase activities in one protein entity (1974), Biochim. Biophys. Acta, 341, 162-171.
Organisms: Rattus norvegicus
Substrates and products: CoA-glutathione + NADPH -> glutathione + CoA + NADP+ (high substrate specificity); no reduction of disulfides such as cystine, cystamine, panthetine, and insulin
Cofactors: NADPH (NADPH-dependent)
KM: 0.23 mM for CoA-glutathione (at pH 5.75 and a fixed value of 110 nmol NADPH)
Source tissue: liver
Molecular weight: 42500 Da (gel filtration, one protein with CoASSG reductase and GSSG reductase activities, EC 1.6.4.2)
pH optimum: 5.8
Purification: 289fold purification; not separated from GSSG reductase activity, EC 1.6.4.2

Ondarza, R.N.; Abney, R.; Lopez-Colome, A.M. Characterization of a NADPH-dependent coenzyme A-SS-glutathione reductase from yeast (1969), Biochim. Biophys. Acta, 191, 239-248.
Organisms: Saccharomyces cerevisiae
Protein: strain ATCC 1946
Substrates and products: CoA-glutathione + NADPH => glutathione + CoA + NADP+; no reduction of CoASSCys, GSSCys or CysSSCys
Cofactors: NADPH (NADPH-dependent)
Inhibitors (-): phosphate (25 mM, partially inhibits)
KM: 0.2 mM for CoA-glutathione (at pH 5.5 and a fixed value of 110 nmol NADPH)
Molecular weight: 108000 Da (sucrose density gradient ultracentrifugation)
pH optimum: 5.5
Temperature optimum: 24 °C (assay at)
Purification: 143fold partial purification, separated from GSSG reductase activity, EC 1.6.4.2

delCardayre, S.B.; Davies, J.E. Staphylococcus aureus coenzyme A disulfide reductase, a new subfamily of pyridine nucleotide-disulfide oxidoreductase (1998), J. Biol. Chem., 273, 5752-5757.
Organisms: Staphylococcus aureus, Staphylococcus aureus NCTC 8325
Protein: strain 8325-4 [Staphylococcus aureus, Staphylococcus aureus NCTC 8325]
Natural substrates and products: CoA disulfide + NADPH -> CoA + NADP+ (central role in thiol metabolism) [Staphylococcus aureus, Staphylococcus aureus NCTC 8325]
Substrates and products: CoA disulfide + NADPH -> CoA + NADP+ (substrate CoASSCoA, enzyme forms during catalysis a stable mixed disulfide intermediate with CoA) [Staphylococcus aureus, Staphylococcus aureus NCTC 8325]
Cofactors: FAD (flavoprotein, gene with two FAD-binding regions) [Staphylococcus aureus]; NADPH (NADPH-dependent) [Staphylococcus aureus]; NADPH (gene with one NADPH-binding region) [Staphylococcus aureus]
KM: 0.0019 mM for NADPH (recombinant enzyme expressed in E. coli) [Staphylococcus aureus]; 0.014 mM for CoA disulfide (recombinant enzyme expressed in E. coli) [Staphylococcus aureus]
kcat: 1100 s-1 for CoA disulfide [Staphylococcus aureus]
Subunits: dimer (2 * 49200, calculated from the nucleotide sequence) [Staphylococcus aureus]
Molecular weight: 49200 Da (2 * 49200, calculated from the nucleotide sequence) [Staphylococcus aureus]; 90000 Da (native molecular weight) [Staphylococcus aureus]
Cloning: cdr gene encoding coenzyme A glutathione disulfide reductase is cloned, sequenced and overexpressed in Escherichia coli BL21 using the pET expression system, gene encodes a 438-amino acid polypeptide [Staphylococcus aureus]
Purification: purification of recombinant CoADR, expressed in Escherichia coli [Staphylococcus aureus]
Application: medicine (potential point of intervention in the treatment of staphylococcal infections) [Staphylococcus aureus]; pharmacology (anti-staphylococcal agent, possible target for the design of selective inhibitors that would interrupt the thiol metabolism of the human pathogen Staphylococcus aureus) [Staphylococcus aureus]
Names used: CoA disulfide reductase [Staphylococcus aureus]; CoADR [Staphylococcus aureus]; subfamily of pyridine nucleotide-disulfide oxidoreductase [Staphylococcus aureus]